# DHX36 (DEAH-box helicase 36)

Organism: Homo sapiens
Source: CollecTRI2
Regulator class: candidate transcription cofactor
Content: signed links from curated resources and from text mining of abstracts (ExTRI2); counts in brackets are statements of an increase or a decrease

Activated targets (6):
- IFNG (interferon gamma): ExTRI2; PMID 33414996
- MIR26A1 (microRNA 26a-1): ExTRI2; PMID 32165252
- OAS2 (2'-5'-oligoadenylate synthetase 2): ExTRI2 (4 up, 1 down); PMID 36710986, 37662498, 37675270
- TGFB1 (transforming growth factor beta 1): ExTRI2; PMID 33414996
- TNF (tumor necrosis factor): ExTRI2; PMID 33414996
- YY1 (YY1 transcription factor): ExTRI2, NTNU Curated (2 up, 0 down); PMID 21993297

Repressed targets (6):
- PLAU (plasminogen activator, urokinase): ExTRI2 (0 up, 3 down); PMID 18854321, 14731398
- TP53 (tumor protein p53): ExTRI2; PMID 27940037, 33414996
- PITX1 (paired like homeodomain 1): ExTRI2 (0 up, 2 down); PMID 26649896, 24369427
- ALPL (alkaline phosphatase, biomineralization associated): ExTRI2 (2 up, 1 down); PMID 21590736
- MMP2 (matrix metallopeptidase 2): ExTRI2; PMID 26135631
- SCNN1A (sodium channel epithelial 1 subunit alpha): ExTRI2; PMID 30977984

Targets with no sign in the literature, given a positive sign by the database's default rules (6):
- ATM (ATM serine/threonine kinase): ExTRI2; PMID 21858080
- BCYRN1 (brain cytoplasmic RNA 1): ExTRI2; PMID 26740632
- DHX16 (DEAH-box helicase 16): ExTRI2; PMID 22394195
- MYC (MYC proto-oncogene, bHLH transcription factor): ExTRI2; PMID 21586581
- TERC (telomerase RNA component): ExTRI2; PMID 21846770, 22238380
- ZIC1 (Zic family zinc finger 1): ExTRI2; PMID 21586581
